# carbenoxolone
Type: synthetic organic

Targets:
Cx23 [GJE1] (inhibitor, non-selective; human)
Cx25 [GJB7] (inhibitor, non-selective; human)
Cx26 [GJB2] (inhibitor, non-selective; human)
Cx30 [GJB6] (inhibitor, non-selective; human)
Cx30.2 [GJC3] (inhibitor, non-selective; human)
Cx30.3 [GJB4] (inhibitor, non-selective; human)
Cx31 [GJB3] (inhibitor, non-selective; human)
Cx31.1 [GJB5] (inhibitor, non-selective; human)
Cx31.9 [GJD3] (inhibitor, non-selective; human)
Cx32 [GJB1] (inhibitor, non-selective; human)
Cx36 [GJD2] (inhibitor, non-selective; human)
Cx37 [GJA4] (inhibitor, non-selective; human)
Cx40 [GJA5] (inhibitor, non-selective; human)
Cx40.1 [GJD4] (inhibitor, non-selective; human)
Cx43 [GJA1] (inhibitor, non-selective; human)
Cx45 [GJC1] (inhibitor, non-selective; human)
Cx46 [GJA3] (inhibitor, non-selective; human)
Cx47 [GJC2] (inhibitor, non-selective; human)
Cx50 [GJA8] (inhibitor, non-selective; human)
Cx59 [GJA9] (inhibitor, non-selective; human)
Cx62 [GJA10] (inhibitor, non-selective; human)
Px1 [PANX1] (inhibitor, non-selective; human)
Px2 [PANX2] (inhibitor, non-selective; human)
Px3 [PANX3] (inhibitor, non-selective; human)
VRAC (channel blocker, non-selective; human)